MNXR142789: DM udg

Reaction: Ureidoglycine [side 1] = Ureidoglycine [side 2]
Mass and charge balanced. Transport between compartments.
Compounds:
- Ureidoglycine (MNXM729986; biggM:udg)

The same reaction in each source database:
- BiGG DM_udg_m (DM udg): Ureidoglycine [model boundary] = Ureidoglycine [mitochondrion]
